asperphenamate
Drosophila melanogaster, Comparative Toxicogenomics Database, MeSH C014343

Interactions in context:
- asperphenamate inhibits the reaction [Rotenone results in increased expression of SOD1 mRNA] (PMID 36410467)

Effects on cell and tissue processes:
- asperphenamate inhibits the reaction [Rotenone results in increased membrane lipid catabolic process], in Brain (PMID 36410467)
